Reactions with no subsystem in Sungouiella intermedia (part 2 of 12)
Subsystem of sintGEM, a genome-scale metabolic model of Sungouiella intermedia. It holds 1939 reactions and 441 genes.

- L-glycine + NAD + Sulfur donor ⇌ 3 H2O + nicotinamide + ADP-5-ethyl-4-methylthiazole-2-carboxylate in the cytoplasm. Thiamine thiazole synthase (Thiazole biosynthetic enzyme), encoded by YGR144W [Seq_511]. NOTES: added after new annotation (PR #142)
- nicotinamide + S-adenosyl-L-methionine → 1-methylnicotinamide + S-adenosyl-L-homocysteine in the cytoplasm. nicotinamide N-methyltransferase (EC 2.1.1.-), encoded by YLR285W [Seq_2325]. PMID 12736687.
- S-adenosyl-L-homocysteine [cytoplasm] ⇌ S-adenosyl-L-homocysteine [mitochondrion]. S-adenosyl-L-homocysteine transport, no gene assigned.
- S-adenosyl-L-homocysteine [cytoplasm] ⇌ S-adenosyl-L-homocysteine [endoplasmic reticulum membrane]. S-adenosyl-L-homocysteine transport, cytoplasm-ER membrane, no gene assigned.
- S-adenosyl-L-methionine + [cytochrome c]-L-lysine ⇌ H+ + S-adenosyl-L-homocysteine + [cytochrome c]-N6-methyl-L-lysine in the cytoplasm. Cytochrome c lysine N-methyltransferase 1 (EC 2.1.1.59), encoded by YHR109W [Seq_3842]. NOTES: added after new annotation (PR #142)
- S-adenosyl-L-methionine + Protein C-terminal S-farnesyl-L-cysteine ⇌ S-adenosyl-L-homocysteine + Protein C-terminal S-farnesyl-L-cysteine methyl ester in the cytoplasm. S-Adenosyl-L-methionine:protein-C-terminal-S-farnesyl-L-cysteine O-methyltransferase (EC 2.1.1.100), encoded by YDR410C [Seq_2076]. NOTES: added after new annotation (PR #142)
- S-adenosyl-L-methionine + carnosine ⇌ H+ + S-adenosyl-L-homocysteine + anserine in the cytoplasm. S-adenosyl-L-methionine:carnosine N-methyltransferase (EC 2.1.1.22), encoded by YNL092W [Seq_5299]. NOTES: added after new annotation (PR #142)
- S-adenosyl-L-methionine + 2-hydroxyestrone ⇌ H+ + S-adenosyl-L-homocysteine + 2-methoxyestrone in the cytoplasm. S-adenosyl-L-methionine:2-Hydroxyestrone O-methyltransferase (EC 2.1.1.6), encoded by Seq_947.
- S-adenosyl-L-methionine + 2-hydroxy-17beta-estradiol ⇌ H+ + S-adenosyl-L-homocysteine + 2-methoxy-17beta-estradiol in the cytoplasm. R04764 (EC 2.1.1.6), encoded by Seq_947.
- nicotinamide [cytoplasm] ⇌ nicotinamide [nucleus]. nicotinamide diffusion, no gene assigned.
- H2O + L-glycine + oxygen → ammonium + glyoxylate + hydrogen peroxide in the cytoplasm. glycine:oxygen oxidoreductase (deaminating);Aminoacetic acid:oxygen oxidoreductase (deaminating) (EC 1.4.3.19, 1.4.3.3), encoded by Seq_1137 or Seq_2293 or Seq_3405 or Seq_383 or Seq_451.
- H+ + 3-oxopropanoate → acetaldehyde + CO2 in the cytoplasm. 3-oxopropanoate carboxy-lyase (EC 4.1.1.-, 4.2.1.155), no gene assigned. NOTES: metabolites observed in metabolomics data (PR #156)
- acetaldehyde [mitochondrion] ⇌ acetaldehyde [cytoplasm]. acetaldehyde transport, no gene assigned.
- acetaldehyde [extracellular] ⇌ acetaldehyde [cytoplasm]. acetaldehyde transport, no gene assigned.
- 2-deoxy-D-ribose 5-phosphate ⇌ acetaldehyde + glyceraldehyde 3-phosphate in the cytoplasm. 2-deoxy-D-ribose-5-phosphate acetaldehyde-lyase (D-glyceraldehyde-3-phosphate-forming) (EC 4.1.2.4), no gene assigned.
- H+ [cytoplasm] + L-cysteinylglycine [cytoplasm] ⇌ H+ [mitochondrion] + L-cysteinylglycine [mitochondrion]. L-cysteinylglycine transport, no gene assigned. NOTES: added after Gapfilling (PR #185); MNXR97002
- H2O + N-(4-oxoglutarate)-L-cysteinylglycine ⇌ 2-oxoglutarate + L-cysteinylglycine in the mitochondrion. Deaminated glutathione amidase (dGSH amidase) (EC 3.5.1.-) (Nitrilase homolog 1), encoded by YJL126W [Seq_4414]. NOTES: added after new annotation (PR #142)
- H+ [extracellular] + 2-aminobutanoate [extracellular] ⇌ H+ [cytoplasm] + 2-aminobutanoate [cytoplasm]. 2-aminobutyrate transport, no gene assigned. NOTES: added after the Biolog update (PR #149); 2-aminobutanoate_N Source
- 4-hydroxybenzoyl-CoA + H2O → 4-hydroxybenzoate + CoA + H+ in the mitochondrion. 4-hydroxybenzoate formation, no gene assigned. PMID 11583838.
- 4-hydroxybenzoate [cytoplasm] ⇌ 4-hydroxybenzoate [mitochondrion]. 4-hydroxybenzoate transport, no gene assigned.
- 4-diphospho-1D-myo-inositol pentakisphosphate + H2O ⇌ 2 H+ + myo-inositol hexakisphosphate + phosphate in the cytoplasm. 4PP-IP5 depyrophosphorylation to IP6 (EC 2.7.4.21, 2.7.4.24, 3.6.1.52, 3.6.1.60), encoded by YLR410W [Seq_433] or YOR163W [Seq_4056]. PMID 17412958.
- 6-diphospho-1D-myo-inositol pentakisphosphate + H2O ⇌ 2 H+ + myo-inositol hexakisphosphate + phosphate in the cytoplasm. 6PP-IP5 depyrophosphorylation to IP6 (EC 2.7.4.21, 2.7.4.24, 3.6.1.52, 3.6.1.60), encoded by YLR410W [Seq_433] or YOR163W [Seq_4056]. PMID 17412958.
- myo-inositol hexakisphosphate [cytoplasm] ⇌ myo-inositol hexakisphosphate [nucleus]. inositol hexakisphosphate transport, no gene assigned.
- myo-inositol hexakisphosphate [extracellular] ⇌ myo-inositol hexakisphosphate [cytoplasm]. myo-inositol phosphate transport via diffusion (extracellular to periplasm), no gene assigned. NOTES: added after the Biolog update (PR #149); seed:rxn08925;myo-inositol hexakisphosphate_P Source
- 5-diphospho-1D-myo-inositol pentakisphosphate + H2O → 2 H+ + myo-inositol hexakisphosphate + phosphate in the cytoplasm. 5-diphosphoinositol-1,2,3,4,6-pentakisphosphate diphosphohydrolase (EC 3.6.1.52, 3.6.1.60), encoded by YOR163W [Seq_4056]. PMID 10419486.
- S-methyl-5-thio-alpha-D-ribose 1-phosphate ⇌ S-methyl-5-thio-D-ribulose 1-phosphate in the cytoplasm. 5-methylthioribose-1-phosphate isomerase, encoded by YPR118W [Seq_3026]. PMID 14506228.
- S-methyl-5-thio-D-ribulose 1-phosphate → 5-(methylsulfanyl)-2,3-dioxopentyl phosphate + H2O in the cytoplasm. 5-methylthio-5-deoxy-D-ribulose 1-phosphate dehydratase, encoded by YJR024C [Seq_1024]. PMID 14506228.
- 5-diphospho-1D-myo-inositol pentakisphosphate + 2 H+ + phosphate ⇌ 4,5-bis(diphospho)-1D-myo-inositol tetrakisphosphate + H2O in the cytoplasm. 5PP-IP5 pyrophosphorylation to 4,5-PP2-IP4 (EC 2.7.4.21, 2.7.4.24), encoded by YLR410W [Seq_433]. PMID 17412958.
- 5-diphospho-1D-myo-inositol pentakisphosphate + 2 H+ + phosphate ⇌ 5,6-bis(diphospho)-1D-myo-inositol tetrakisphosphate + H2O in the cytoplasm. 5PP-IP5 pyrophosphorylation to 5,6-PP2-IP4 (EC 2.7.4.21, 2.7.4.24), encoded by YLR410W [Seq_433]. PMID 17412958.
- 5,6-bis(diphospho)-1D-myo-inositol tetrakisphosphate + 3 H2O → 6 H+ + myo-inositol 1,3,4,5,6-pentakisphosphate + 3 phosphate in the cytoplasm. diphosphoinositol-1,3,4,6-tetrakisphosphate diphosphohydrolase (EC 3.6.1.52, 3.6.1.60), encoded by YOR163W [Seq_4056]. PMID 10419486.
- myo-inositol 1,3,4,5,6-pentakisphosphate [cytoplasm] ⇌ myo-inositol 1,3,4,5,6-pentakisphosphate [nucleus]. 1D-myo-inositol 1,3,4,5,6-pentakisphosphate diffusion, no gene assigned.
- ethyl acetate + H2O → acetate + ethanol + H+ in the cytoplasm. ethyl acetate-hydrolyzing esterase (EC 3.1.-.-), encoded by YOR126C [Seq_687]. PMID 10855721.
- ethanol [cytoplasm] ⇌ ethanol [extracellular]. ethanol transport, no gene assigned.
- ethanol [cytoplasm] ⇌ ethanol [mitochondrion]. ethanol transport, mitochondrial, no gene assigned.
- geranylgeranyl diphosphate + isopentenyl diphosphate → diphosphate + pentaprenyl diphosphate in the cytoplasm. geranylgeranyltranstransferase, no gene assigned. PMID 15792955.
- pentaprenyl diphosphate [cytoplasm] ⇌ pentaprenyl diphosphate [mitochondrion]. pentaprenyl diphosphate transport, no gene assigned. PMID 11583838.
- 2 glutathione + hydrogen peroxide ⇌ glutathione disulfide + 2 H2O in the mitochondrion. glutathione peroxidase, mitochondria, encoded by YPL059W [Seq_2707]. PMID 12138088.
- CoA + L-2-amino-3-oxobutanoate → acetyl-CoA + L-glycine in the cytoplasm. glycine C-acetyltransferase, no gene assigned. PMID 3086094.
- heme o + NADH + oxygen → H2O + heme a + NAD in the mitochondrion. heme O monooxygenase (EC 1.18.1.6), encoded by YER141W [Seq_3351] or (YDR376W [Seq_518] and YPL252C [Seq_3915]). PMID 11788607.
- heme a [mitochondrion] ⇌ heme a [cytoplasm]. heme a transport, no gene assigned.
- H2O + isoamyl acetate → acetate + H+ + isoamylol in the cytoplasm. isoamyl acetate-hydrolyzing esterase (EC 3.1.-.-), encoded by YOR126C [Seq_687]. PMID 10855721.
- isoamylol [cytoplasm] ⇌ isoamylol [extracellular]. isoamyl alcohol transport, no gene assigned.
- isoamylol [cytoplasm] ⇌ isoamylol [mitochondrion]. isoamyl alcohol transport, no gene assigned.
- H2O + isobutyl acetate → acetate + H+ + isobutanol in the cytoplasm. isobutyl acetate-hydrolyzing esterase (EC 3.1.-.-), encoded by YOR126C [Seq_687]. PMID 10855721.
- isobutanol [cytoplasm] ⇌ isobutanol [extracellular]. isobutyl alcohol transport, no gene assigned.
- isobutanol [cytoplasm] ⇌ isobutanol [mitochondrion]. isobutyl alcohol transport, no gene assigned.
- H2O + L-asparagine → ammonium + L-aspartate in the extracellular. L-asparaginase (EC 3.5.1.1), encoded by YDR321W [Seq_2889]. PMID 3042786.
- H2O + leukotriene A4 ⇌ (5S,6S)-di-HETE in the cytoplasm. leukotriene A4 hydrolase (EC 3.3.2.6), encoded by YNL045W [Seq_1085]. PMID 11601994.
- H2O + leukotriene A4 ⇌ (5S,6S)-di-HETE in the nucleus. leukotriene A4 hydrolase (EC 3.3.2.6), encoded by YNL045W [Seq_1085]. PMID 11601994.
- H2O + leukotriene A4 ⇌ Delta(6)-trans,Delta(8)-cis-leukotriene B4 in the cytoplasm. leukotriene A4 hydrolase (EC 3.3.2.6), encoded by YNL045W [Seq_1085]. PMID 11601994.
- H2O + leukotriene A4 ⇌ Delta(6)-trans,Delta(8)-cis-leukotriene B4 in the nucleus. leukotriene A4 hydrolase (EC 3.3.2.6), encoded by YNL045W [Seq_1085]. PMID 11601994.
- H2O + leukotriene A4 ⇌ leukotriene B4 in the cytoplasm. leukotriene A4 hydrolase (EC 3.3.2.6), encoded by YNL045W [Seq_1085]. PMID 11601994.
- H2O + leukotriene A4 ⇌ leukotriene B4 in the nucleus. leukotriene A4 hydrolase (EC 3.3.2.6), encoded by YNL045W [Seq_1085]. PMID 11601994.
- H+ [cytoplasm] + NADH [cytoplasm] + ubiquinone-6 [mitochondrion] → NAD [cytoplasm] + ubiquinol-6 [mitochondrion]. NADH dehydrogenase, cytosolic/mitochondrial (EC 1.6.5.9), encoded by YMR145C [Seq_4920]. PMID 9733747.
- H2O + UDP → H+ + phosphate + UMP in the Golgi. nucleoside diphosphatase (EC 3.6.1.42), encoded by YEL042W [Seq_130].
- UMP [cytoplasm] ⇌ UMP [Golgi]. UMP transport, no gene assigned. NOTES: added after Gapfilling (PR #185); MNXR105127
- GDP + H2O → GMP + H+ + phosphate in the Golgi. nucleoside-diphosphatase (GDP), Golgi (EC 3.6.1.42), encoded by YEL042W [Seq_130].
- GDP-alpha-D-mannose [cytoplasm] + GMP [Golgi] → GDP-alpha-D-mannose [Golgi] + GMP [cytoplasm]. GDP-mannose antiport, encoded by YGL225W [Seq_4100]. PMID 9395539.
- GDP-alpha-D-mannose [cytoplasm] ⇌ GDP-alpha-D-mannose [Golgi]. GDP-alpha-D-mannose transport, encoded by YGL225W [Seq_4100].
- GMP + H2O → guanosine + phosphate in the cytoplasm. 5'-nucleotidase (GMP), encoded by Seq_1067 or Seq_573. PMID 23670538.
- ATP + guanosine → ADP + GMP + H+ in the cytoplasm. guanosine kinase, no gene assigned.
- 0.045995 AMP + 0.0446951 CMP + 0.045995 GMP + 0.0598935 UMP → RNA in the cytoplasm. RNA pseudoreaction, no gene assigned.
- H+ [extracellular] + GMP [extracellular] ⇌ GMP [cytoplasm] + H+ [cytoplasm]. GMP transport via proton symport, no gene assigned. NOTES: added after the Biolog update (PR #149); seed:rxn05471;GMP_P Source
- guanosine [cytoplasm] → guanosine [mitochondrion]. guanosine transport, no gene assigned.
- cis-aconitate ⇌ trans-aconitate in the mitochondrion. spontaneous cis-aconitate(3-) to trans-aconitate, no gene assigned. PMID 11329290.
- cis-aconitate ⇌ trans-aconitate in the cytoplasm. spontaneous cis-aconitate(3-) to trans-aconitate, no gene assigned. PMID 11329290.
- S-adenosyl-L-methionine + trans-aconitate → (2E)-3-(methoxycarbonyl)pent-2-enedioic acid + S-adenosyl-L-homocysteine in the cytoplasm. trans-aconitate 3-methyltransferase (EC 2.1.1.145), encoded by YER175C [Seq_4802]. PMID 15147181.
- hydrogen peroxide + TRX1 → 2 H2O + TRX1 disulphide in the nucleus. thioredoxin (EC 1.11.1.15), encoded by YGR209C [Seq_5138] and YIL010W [Seq_3886]. PMID 12730197.
- kynurenic acid → quinaldic acid in the cytoplasm. spontaneous kynurenic acid to quinaldic acid, no gene assigned. PMID 18205391.
- 2-amino-3-carboxymuconate-6-semialdehyde → H2O + quinolinate in the cytoplasm. spontaneous 2-amino-3-carboxymuconate-6-semialdehyde to quinolinate, no gene assigned. PMID 18205391.
- quinolinate [cytoplasm] ⇌ quinolinate [mitochondrion]. quinolinate transport, no gene assigned.
- CoA + ATP + behenate ⇌ docosanoyl-CoA + AMP + diphosphate in the endoplasmic reticulum membrane. fatty-acid--CoA ligase (behenate), ER membrane, encoded by YBR041W [Seq_1485]. PMID 22345606.
- docosanoyl-CoA [cytoplasm] ⇌ docosanoyl-CoA [endoplasmic reticulum membrane]. docosanoyl-CoA transport, cytoplasm-ER membrane, no gene assigned.
- CoA + ATP + behenate ⇌ diphosphate + AMP + docosanoyl-CoA in the lipid particle. fatty-acid--CoA ligase (behenate), lipid particle, encoded by YBR041W [Seq_1485]. PMID 22345606.
- docosanoyl-CoA [lipid particle] ⇌ docosanoyl-CoA [cytoplasm]. docosanoyl-CoA transport, lipid particle-cytoplasm, no gene assigned.
- docosanoyl-CoA [cell envelope] ⇌ docosanoyl-CoA [cytoplasm]. docosanoyl-CoA transport, cell envelope-cytoplasm, no gene assigned.
- H2O + trans-dec-2-enoyl-CoA → (R)-3-hydroxydecanoyl-CoA in the peroxisome. 2-enoyl-CoA hydratase (3-hydroxydecanoyl-CoA) (EC 1.1.1.n12, 4.2.1.119), encoded by YKR009C [Seq_5003]. PMID 12697341.
- (R)-3-hydroxydecanoyl-CoA + NAD → 3-oxodecanoyl-CoA + H+ + NADH in the peroxisome. 3-hydroxyacyl-CoA dehydrogenase (3-oxodecanoyl-CoA) (EC 1.1.1.n12, 4.2.1.119), encoded by YKR009C [Seq_5003]. PMID 12697341.
- H2O + trans-dodec-2-enoyl-CoA → (R)-3-hydroxylauroyl-CoA in the peroxisome. 2-enoyl-CoA hydratase (3-hydroxydodecanoyl-CoA) (EC 1.1.1.n12, 4.2.1.119), encoded by YKR009C [Seq_5003]. PMID 12697341.
- (R)-3-hydroxylauroyl-CoA + NAD → 3-oxolauroyl-CoA + H+ + NADH in the peroxisome. 3-hydroxyacyl-CoA dehydrogenase (3-oxododecanoyl-CoA) (EC 1.1.1.n12, 4.2.1.119), encoded by YKR009C [Seq_5003]. PMID 12697341.
- H2O + trans-tetradec-2-enoyl-CoA → (S)-3-hydroxytetradecanoyl-CoA in the peroxisome. 2-enoyl-CoA hydratase (3-hydroxytetradecanoyl-CoA) (EC 1.1.1.n12, 4.2.1.119), encoded by YKR009C [Seq_5003]. PMID 12697341.
- (S)-3-hydroxytetradecanoyl-CoA + NAD → 3-oxotetradecanoyl-CoA + H+ + NADH in the peroxisome. 3-hydroxyacyl-CoA dehydrogenase (3-oxotetradecanoyl-CoA) (EC 1.1.1.n12, 4.2.1.119), encoded by YKR009C [Seq_5003].
- H2O + hexadec-2-enoyl-CoA → (S)-3-hydroxypalmitoyl-CoA in the peroxisome. 2-enoyl-CoA hydratase (3-hydroxyhexadecanoyl-CoA) (EC 1.1.1.n12, 4.2.1.119), encoded by YKR009C [Seq_5003]. PMID 12697341.
- (S)-3-hydroxypalmitoyl-CoA + NAD → 3-oxopalmitoyl-CoA + H+ + NADH in the peroxisome. 3-hydroxyacyl-CoA dehydrogenase (3-oxohexadecanoyl-CoA) (EC 1.1.1.n12, 4.2.1.119), encoded by YKR009C [Seq_5003]. PMID 12697341.
- H2O + trans-octadec-2-enoyl-CoA → 3-hydroxyoctadecanoyl-CoA in the peroxisome. 2-enoyl-CoA hydratase (3-hydroxyoctadecanoyl-CoA) (EC 1.1.1.n12, 4.2.1.119), encoded by YKR009C [Seq_5003]. PMID 12697341.
- 3-hydroxyoctadecanoyl-CoA + NAD → 3-oxooctadecanoyl-CoA + H+ + NADH in the peroxisome. 3-hydroxyacyl-CoA dehydrogenase (3-oxooctadecanoyl-CoA) (EC 1.1.1.n12, 4.2.1.119), encoded by YKR009C [Seq_5003]. PMID 12697341.
- H2O + trans-hexacos-2-enoyl-CoA → (S)-3-hydroxyhexacosanoyl-CoA in the peroxisome. 2-enoyl-CoA hydratase (3-hydroxyhexacosanoyl-CoA) (EC 1.1.1.n12, 4.2.1.119), encoded by YKR009C [Seq_5003]. PMID 12697341.
- (S)-3-hydroxyhexacosanoyl-CoA + NAD → 3-oxohexacosanoyl-CoA + H+ + NADH in the peroxisome. 3-hydroxyacyl-CoA dehydrogenase (3-oxohexacosanoyl-CoA) (EC 1.1.1.n12, 4.2.1.119), encoded by YKR009C [Seq_5003]. PMID 12697341.
- H2O + but-2-enoyl-CoA → (R)-3-hydroxybutanoyl-CoA in the peroxisome. 2-enoyl-CoA hydratase (3-hydroxybutanoyl-CoA) (EC 1.1.1.n12, 4.2.1.119), encoded by YKR009C [Seq_5003]. PMID 12697341.
- NAD + (R)-3-hydroxybutanoyl-CoA → H+ + NADH + acetoacetyl-CoA in the peroxisome. 3-hydroxyacyl-CoA dehydrogenase (3-oxobutanoyl-CoA) (EC 1.1.1.n12, 4.2.1.119), encoded by YKR009C [Seq_5003]. PMID 12697341.
- H2O + trans-hex-2-enoyl-CoA → (R)-3-hydroxyhexanoyl-CoA in the peroxisome. 2-enoyl-CoA hydratase (3-hydroxyhexanoyl-CoA) (EC 1.1.1.n12, 4.2.1.119), encoded by YKR009C [Seq_5003]. PMID 12697341.
- NAD + (R)-3-hydroxyhexanoyl-CoA → H+ + NADH + 3-oxohexanoyl-CoA in the peroxisome. 3-hydroxyacyl-CoA dehydrogenase (3-oxohexanoyl-CoA) (EC 1.1.1.n12, 4.2.1.119), encoded by YKR009C [Seq_5003]. PMID 12697341.
- H2O + trans-oct-2-enoyl-CoA → (R)-3-hydroxyoctanoyl-CoA in the peroxisome. 2-enoyl-CoA hydratase (3-hydroxyoctanoyl-CoA) (EC 1.1.1.n12, 4.2.1.119), encoded by YKR009C [Seq_5003]. PMID 12697341.
- NAD + (R)-3-hydroxyoctanoyl-CoA → H+ + NADH + 3-oxooctanoyl-CoA in the peroxisome. 3-hydroxyacyl-CoA dehydrogenase (3-oxooctanoyl-CoA) (EC 1.1.1.n12, 4.2.1.119), encoded by YKR009C [Seq_5003]. PMID 12697341.
- H2O + trans-icos-2-enoyl-CoA → (R)-3-hydroxyicosanoyl-CoA in the peroxisome. 2-enoyl-CoA hydratase (3-hydroxyicosanoyl-CoA) (EC 1.1.1.n12, 4.2.1.119), encoded by YKR009C [Seq_5003]. PMID 12697341.
- NAD + (R)-3-hydroxyicosanoyl-CoA → H+ + NADH + 3-oxoicosanoyl-CoA in the peroxisome. 3-hydroxyacyl-CoA dehydrogenase (3-oxoicosanoyl-CoA) (EC 1.1.1.n12, 4.2.1.119), encoded by YKR009C [Seq_5003]. PMID 12697341.
- H2O + trans-docos-2-enoyl-CoA → (R)-3-hydroxydocosanoyl-CoA in the peroxisome. 2-enoyl-CoA hydratase (3-hydroxydocosanoyl-CoA) (EC 1.1.1.n12, 4.2.1.119), encoded by YKR009C [Seq_5003]. PMID 12697341.
- NAD + (R)-3-hydroxydocosanoyl-CoA → H+ + NADH + 3-oxodocosanoyl-CoA in the peroxisome. 3-hydroxyacyl-CoA dehydrogenase (3-oxodocosanoyl-CoA) (EC 1.1.1.n12, 4.2.1.119), encoded by YKR009C [Seq_5003]. PMID 12697341.
- H2O + trans-tetracos-2-enoyl-CoA → (R)-3-hydroxytetracosanoyl-CoA in the peroxisome. 2-enoyl-CoA hydratase (3-hydroxytetracosanoyl-CoA) (EC 1.1.1.n12, 4.2.1.119), encoded by YKR009C [Seq_5003]. PMID 12697341.
- NAD + (R)-3-hydroxytetracosanoyl-CoA → H+ + NADH + 3-oxotetracosanoyl-CoA in the peroxisome. 3-hydroxyacyl-CoA dehydrogenase (3-oxotetracosanoyl-CoA) (EC 1.1.1.n12, 4.2.1.119), encoded by YKR009C [Seq_5003]. PMID 12697341.
- H2O + trans-2,cis-9-hexadecadienoyl-CoA → (R)-3-hydroxy-cis-hexadec-9-enoyl-CoA in the peroxisome. 2-enoyl-CoA hydratase (3-hydroxy-cis-hexadec-9-enoyl-CoA) (EC 1.1.1.n12, 4.2.1.119), encoded by YKR009C [Seq_5003]. PMID 12697341.
- NAD + (R)-3-hydroxy-cis-hexadec-9-enoyl-CoA → H+ + NADH + 3-oxo-cis-hexadec-9-enoyl-CoA in the peroxisome. 3-hydroxyacyl-CoA dehydrogenase (3-oxo-cis-hexadec-9-enoyl-CoA) (EC 1.1.1.n12, 4.2.1.119), encoded by YKR009C [Seq_5003]. PMID 12697341.
- H2O + trans-2,cis-7-tetradecadienoyl-CoA → (R)-3-hydroxy-cis-tetradec-7-enoyl-CoA in the peroxisome. 2-enoyl-CoA hydratase (3-hydroxy-cis-tetradec-7-enoyl-CoA) (EC 1.1.1.n12, 4.2.1.119), encoded by YKR009C [Seq_5003]. PMID 12697341.
- NAD + (R)-3-hydroxy-cis-tetradec-7-enoyl-CoA → H+ + NADH + 3-oxo-cis-tetradec-7-enoyl-CoA in the peroxisome. 3-hydroxyacyl-CoA dehydrogenase (3-oxo-cis-tetradec-7-enoyl-CoA) (EC 1.1.1.n12, 4.2.1.119), encoded by YKR009C [Seq_5003]. PMID 12697341.
- H2O + trans-2,cis-5-dodecadienoyl-CoA → (R)-3-hydroxy-cis-dodec-5-enoyl-CoA in the peroxisome. 2-enoyl-CoA hydratase (3-hydroxy-cis-dodec-5-enoyl-CoA) (EC 1.1.1.n12, 4.2.1.119), encoded by YKR009C [Seq_5003]. PMID 12697341.
- NAD + (R)-3-hydroxy-cis-dodec-5-enoyl-CoA → H+ + NADH + 3-oxo-cis-dodec-5-enoyl-CoA in the peroxisome. 3-hydroxyacyl-CoA dehydrogenase (3-oxo-cis-dodec-5-enoyl-CoA) (EC 1.1.1.n12, 4.2.1.119), encoded by YKR009C [Seq_5003]. PMID 12697341.
- H2O + trans-2,cis-9-octadecadienoyl-CoA → (R)-3-hydroxy-cis-octadec-9-enoyl-CoA in the peroxisome. 2-enoyl-CoA hydratase (3-hydroxy-cis-octadec-9-enoyl-CoA) (EC 1.1.1.n12, 4.2.1.119), encoded by YKR009C [Seq_5003]. PMID 12697341.
- NAD + (R)-3-hydroxy-cis-octadec-9-enoyl-CoA → H+ + NADH + 3-oxo-cis-octadec-9-enoyl-CoA in the peroxisome. 3-hydroxyacyl-CoA dehydrogenase (3-oxo-cis-octadec-9-enoyl-CoA) (EC 1.1.1.n12, 4.2.1.119), encoded by YKR009C [Seq_5003]. PMID 12697341.
- H2O + trans-2,cis-7-hexadecadienoyl-CoA → (R)-3-hydroxy-cis-hexadec-7-enoyl-CoA in the peroxisome. 2-enoyl-CoA hydratase (3-hydroxy-cis-hexadec-7-enoyl-CoA) (EC 1.1.1.n12, 4.2.1.119), encoded by YKR009C [Seq_5003]. PMID 12697341.
- NAD + (R)-3-hydroxy-cis-hexadec-7-enoyl-CoA → H+ + NADH + 3-oxo-cis-hexadec-7-enoyl-CoA in the peroxisome. 3-hydroxyacyl-CoA dehydrogenase (3-oxo-cis-hexadec-7-enoyl-CoA) (EC 1.1.1.n12, 4.2.1.119), encoded by YKR009C [Seq_5003]. PMID 12697341.
- H2O + trans-2,cis-5-tetradecadienoyl-CoA → (R)-3-hydroxy-cis-tetradec-5-enoyl-CoA in the peroxisome. 2-enoyl-CoA hydratase (3-hydroxy-cis-tetradec-5-enoyl-CoA) (EC 1.1.1.n12, 4.2.1.119), encoded by YKR009C [Seq_5003]. PMID 12697341.
- NAD + (R)-3-hydroxy-cis-tetradec-5-enoyl-CoA → H+ + NADH + 3-oxo-cis-tetradec-5-enoyl-CoA in the peroxisome. 3-hydroxyacyl-CoA dehydrogenase (3-oxo-cis-tetradec-5-enoyl-CoA) (EC 1.1.1.n12, 4.2.1.119), encoded by YKR009C [Seq_5003]. PMID 12697341.
- trans-3,cis-5-dodecadienoyl-CoA → trans-2,trans-4-dodecadienoyl-CoA in the peroxisome. delta(3,5)-delta(2,4)-dienoyl-CoA isomerase (trans-3,cis-5-dodecadienoyl-CoA) (EC 5.3.3.-), encoded by YLR284C [Seq_5441]. PMID 12697341.
- trans-3,cis-5-tetradecadienoyl-CoA → trans-2,trans-4-tetradecadienoyl-CoA in the peroxisome. delta(3,5)-delta(2,4)-dienoyl-CoA isomerase (trans-3,cis-5-tetradecadienoyl-CoA) (EC 5.3.3.-), encoded by YLR284C [Seq_5441]. PMID 12697341.
- H2O + 1-phosphatidyl-1D-myo-inositol 3,5-bisphosphate (1-16:0, 2-16:1) → phosphate + 1-phosphatidyl-1D-myo-inositol 3-phosphate (1-16:0, 2-16:1) in the vacuolar membrane. PI 3,5-P2 phosphatase (1-16:0, 2-16:1), vacuolar membrane (EC 3.1.3.-), encoded by YLR386W [Seq_1525] and YNL325C [Seq_748]. PMID 22345606.
- 1-phosphatidyl-1D-myo-inositol 3-phosphate (1-16:0, 2-16:1) [vacuolar membrane] ⇌ 1-phosphatidyl-1D-myo-inositol 3-phosphate (1-16:0, 2-16:1) [endoplasmic reticulum membrane]. 1-phosphatidyl-1D-myo-inositol 3-phosphate (1-16:0, 2-16:1) transport, vacuolar membrane-ER membrane, no gene assigned.
- 1-phosphatidyl-1D-myo-inositol 3-phosphate (1-16:0, 2-16:1) [vacuolar membrane] ⇌ 1-phosphatidyl-1D-myo-inositol 3-phosphate (1-16:0, 2-16:1) [Golgi membrane]. 1-phosphatidyl-1D-myo-inositol 3-phosphate (1-16:0, 2-16:1) transport, vacuolar membrane-Golgi membrane, no gene assigned.
- H2O + 1-phosphatidyl-1D-myo-inositol 3,5-bisphosphate (1-16:1, 2-16:1) → phosphate + 1-phosphatidyl-1D-myo-inositol 3-phosphate (1-16:1, 2-16:1) in the vacuolar membrane. PI 3,5-P2 phosphatase (1-16:1, 2-16:1), vacuolar membrane (EC 3.1.3.-), encoded by YLR386W [Seq_1525] and YNL325C [Seq_748]. PMID 22345606.
- 1-phosphatidyl-1D-myo-inositol 3-phosphate (1-16:1, 2-16:1) [vacuolar membrane] ⇌ 1-phosphatidyl-1D-myo-inositol 3-phosphate (1-16:1, 2-16:1) [endoplasmic reticulum membrane]. 1-phosphatidyl-1D-myo-inositol 3-phosphate (1-16:1, 2-16:1) transport, vacuolar membrane-ER membrane, no gene assigned.
- 1-phosphatidyl-1D-myo-inositol 3-phosphate (1-16:1, 2-16:1) [vacuolar membrane] ⇌ 1-phosphatidyl-1D-myo-inositol 3-phosphate (1-16:1, 2-16:1) [Golgi membrane]. 1-phosphatidyl-1D-myo-inositol 3-phosphate (1-16:1, 2-16:1) transport, vacuolar membrane-Golgi membrane, no gene assigned.
- H2O + 1-phosphatidyl-1D-myo-inositol 3,5-bisphosphate (1-18:0, 2-16:1) → phosphate + 1-phosphatidyl-1D-myo-inositol 3-phosphate (1-18:0, 2-16:1) in the vacuolar membrane. PI 3,5-P2 phosphatase (1-18:0, 2-16:1), vacuolar membrane (EC 3.1.3.-), encoded by YLR386W [Seq_1525] and YNL325C [Seq_748]. PMID 22345606.
- 1-phosphatidyl-1D-myo-inositol 3-phosphate (1-18:0, 2-16:1) [vacuolar membrane] ⇌ 1-phosphatidyl-1D-myo-inositol 3-phosphate (1-18:0, 2-16:1) [endoplasmic reticulum membrane]. 1-phosphatidyl-1D-myo-inositol 3-phosphate (1-18:0, 2-16:1) transport, vacuolar membrane-ER membrane, no gene assigned.
- 1-phosphatidyl-1D-myo-inositol 3-phosphate (1-18:0, 2-16:1) [vacuolar membrane] ⇌ 1-phosphatidyl-1D-myo-inositol 3-phosphate (1-18:0, 2-16:1) [Golgi membrane]. 1-phosphatidyl-1D-myo-inositol 3-phosphate (1-18:0, 2-16:1) transport, vacuolar membrane-Golgi membrane, no gene assigned.
- H2O + 1-phosphatidyl-1D-myo-inositol 3,5-bisphosphate (1-18:1, 2-16:1) → phosphate + 1-phosphatidyl-1D-myo-inositol 3-phosphate (1-18:1, 2-16:1) in the vacuolar membrane. PI 3,5-P2 phosphatase (1-18:1, 2-16:1), vacuolar membrane (EC 3.1.3.-), encoded by YLR386W [Seq_1525] and YNL325C [Seq_748]. PMID 22345606.
- 1-phosphatidyl-1D-myo-inositol 3-phosphate (1-18:1, 2-16:1) [vacuolar membrane] ⇌ 1-phosphatidyl-1D-myo-inositol 3-phosphate (1-18:1, 2-16:1) [endoplasmic reticulum membrane]. 1-phosphatidyl-1D-myo-inositol 3-phosphate (1-18:1, 2-16:1) transport, vacuolar membrane-ER membrane, no gene assigned.
- 1-phosphatidyl-1D-myo-inositol 3-phosphate (1-18:1, 2-16:1) [vacuolar membrane] ⇌ 1-phosphatidyl-1D-myo-inositol 3-phosphate (1-18:1, 2-16:1) [Golgi membrane]. 1-phosphatidyl-1D-myo-inositol 3-phosphate (1-18:1, 2-16:1) transport, vacuolar membrane-Golgi membrane, no gene assigned.
- H2O + 1-phosphatidyl-1D-myo-inositol 3,5-bisphosphate (1-16:0, 2-18:1) → phosphate + 1-phosphatidyl-1D-myo-inositol 3-phosphate (1-16:0, 2-18:1) in the vacuolar membrane. PI 3,5-P2 phosphatase (1-16:0, 2-18:1), vacuolar membrane (EC 3.1.3.-), encoded by YLR386W [Seq_1525] and YNL325C [Seq_748]. PMID 22345606.
- 1-phosphatidyl-1D-myo-inositol 3-phosphate (1-16:0, 2-18:1) [vacuolar membrane] ⇌ 1-phosphatidyl-1D-myo-inositol 3-phosphate (1-16:0, 2-18:1) [endoplasmic reticulum membrane]. 1-phosphatidyl-1D-myo-inositol 3-phosphate (1-16:0, 2-18:1) transport, vacuolar membrane-ER membrane, no gene assigned.
- 1-phosphatidyl-1D-myo-inositol 3-phosphate (1-16:0, 2-18:1) [vacuolar membrane] ⇌ 1-phosphatidyl-1D-myo-inositol 3-phosphate (1-16:0, 2-18:1) [Golgi membrane]. 1-phosphatidyl-1D-myo-inositol 3-phosphate (1-16:0, 2-18:1) transport, vacuolar membrane-Golgi membrane, no gene assigned.
- H2O + 1-phosphatidyl-1D-myo-inositol 3,5-bisphosphate (1-16:1, 2-18:1) → phosphate + 1-phosphatidyl-1D-myo-inositol 3-phosphate (1-16:1, 2-18:1) in the vacuolar membrane. PI 3,5-P2 phosphatase (1-16:1, 2-18:1), vacuolar membrane (EC 3.1.3.-), encoded by YLR386W [Seq_1525] and YNL325C [Seq_748]. PMID 22345606.
- 1-phosphatidyl-1D-myo-inositol 3-phosphate (1-16:1, 2-18:1) [vacuolar membrane] ⇌ 1-phosphatidyl-1D-myo-inositol 3-phosphate (1-16:1, 2-18:1) [endoplasmic reticulum membrane]. 1-phosphatidyl-1D-myo-inositol 3-phosphate (1-16:1, 2-18:1) transport, vacuolar membrane-ER membrane, no gene assigned.
- 1-phosphatidyl-1D-myo-inositol 3-phosphate (1-16:1, 2-18:1) [vacuolar membrane] ⇌ 1-phosphatidyl-1D-myo-inositol 3-phosphate (1-16:1, 2-18:1) [Golgi membrane]. 1-phosphatidyl-1D-myo-inositol 3-phosphate (1-16:1, 2-18:1) transport, vacuolar membrane-Golgi membrane, no gene assigned.
- H2O + 1-phosphatidyl-1D-myo-inositol 3,5-bisphosphate (1-18:0, 2-18:1) → phosphate + 1-phosphatidyl-1D-myo-inositol 3-phosphate (1-18:0, 2-18:1) in the vacuolar membrane. PI 3,5-P2 phosphatase (1-18:0, 2-18:1), vacuolar membrane (EC 3.1.3.-), encoded by YLR386W [Seq_1525] and YNL325C [Seq_748]. PMID 22345606.
- 1-phosphatidyl-1D-myo-inositol 3-phosphate (1-18:0, 2-18:1) [vacuolar membrane] ⇌ 1-phosphatidyl-1D-myo-inositol 3-phosphate (1-18:0, 2-18:1) [endoplasmic reticulum membrane]. 1-phosphatidyl-1D-myo-inositol 3-phosphate (1-18:0, 2-18:1) transport, vacuolar membrane-ER membrane, no gene assigned.
- 1-phosphatidyl-1D-myo-inositol 3-phosphate (1-18:0, 2-18:1) [vacuolar membrane] ⇌ 1-phosphatidyl-1D-myo-inositol 3-phosphate (1-18:0, 2-18:1) [Golgi membrane]. 1-phosphatidyl-1D-myo-inositol 3-phosphate (1-18:0, 2-18:1) transport, vacuolar membrane-Golgi membrane, no gene assigned.
- H2O + 1-phosphatidyl-1D-myo-inositol 3,5-bisphosphate (1-18:1, 2-18:1) → phosphate + 1-phosphatidyl-1D-myo-inositol 3-phosphate (1-18:1, 2-18:1) in the vacuolar membrane. PI 3,5-P2 phosphatase (1-18:1, 2-18:1), vacuolar membrane (EC 3.1.3.-), encoded by YLR386W [Seq_1525] and YNL325C [Seq_748]. PMID 22345606.
- 1-phosphatidyl-1D-myo-inositol 3-phosphate (1-18:1, 2-18:1) [vacuolar membrane] ⇌ 1-phosphatidyl-1D-myo-inositol 3-phosphate (1-18:1, 2-18:1) [endoplasmic reticulum membrane]. 1-phosphatidyl-1D-myo-inositol 3-phosphate (1-18:1, 2-18:1) transport, vacuolar membrane-ER membrane, no gene assigned.
- 1-phosphatidyl-1D-myo-inositol 3-phosphate (1-18:1, 2-18:1) [vacuolar membrane] ⇌ 1-phosphatidyl-1D-myo-inositol 3-phosphate (1-18:1, 2-18:1) [Golgi membrane]. 1-phosphatidyl-1D-myo-inositol 3-phosphate (1-18:1, 2-18:1) transport, vacuolar membrane-Golgi membrane, no gene assigned.
- raffinose → D-fructose + melibiose in the extracellular. raffinose invertase (EC 5.3.1.16), encoded by YIL162W [Seq_3213]. PMID 4967422.
- H2O + turanose ⇌ D-fructose + D-glucose in the extracellular. alpha-glucosidase (EC 3.2.1.20), no gene assigned. NOTES: added after the Biolog update (PR #149); sabiork:11699;turanose_C Source
- ATP [cytoplasm] + H2O [cytoplasm] + taurocholic acid [cytoplasm] → ADP [cytoplasm] + H+ [cytoplasm] + phosphate [cytoplasm] + taurocholic acid [vacuole]. taurcholate via ABC system, encoded by YLL048C [Seq_1236] or YLL048C [Seq_2231] or YLL048C [Seq_3160] or YLL048C [Seq_3372] or YLL048C [Seq_3625] or YLL048C [Seq_398] or YLL048C [Seq_5017] or YLL048C [Seq_5227] or YLL048C [Seq_580] or YLL048C [Seq_620]. PMID 9182565.
- (R)-mevalonate [extracellular] ⇌ (R)-mevalonate [cytoplasm]. (R)-mevalonate transport, no gene assigned. PMID 15215118.
- (R,R)-2,3-butanediol [cytoplasm] ⇌ (R,R)-2,3-butanediol [extracellular]. (R,R)-butanediol transport, no gene assigned. PMID 10938079.
- 2-methylbutyl acetate [cytoplasm] → 2-methylbutyl acetate [extracellular]. 2-methylbutyl transport, no gene assigned. PMID 10653746.
- gamma-aminobutyrate [extracellular] + H+ [extracellular] → gamma-aminobutyrate [cytoplasm] + H+ [cytoplasm]. 4-aminobutyrate transport, encoded by YDL210W [Seq_2137] or YDL210W [Seq_4014] or YOR348C [Seq_4372] or YOR348C [Seq_5337] or YDL210W [Seq_695].
- 5-aminolevulinate [extracellular] + H+ [extracellular] → 5-aminolevulinate [cytoplasm] + H+ [cytoplasm]. 5-aminolevulinate transport, encoded by YDL210W [Seq_2137] or YDL210W [Seq_4014] or YDL210W [Seq_695].
- 5-aminolevulinate [cytoplasm] ⇌ 5-aminolevulinate [mitochondrion]. 5-aminolevulinate transport, no gene assigned.
- 5-formyltetrahydrofolic acid [extracellular] ⇌ 5-formyltetrahydrofolic acid [cytoplasm]. 5-formyltetrahydrofolic acid transport, no gene assigned. PMID 8573145.
- 5-formyltetrahydrofolic acid + ATP + H2O → 10-formyl-THF + ADP + H+ + phosphate in the cytoplasm. 5-formyltetrahydrofolate:10-formyltetrahydrofolate isomerase, encoded by YER183C [Seq_797].
- 10-formyl-THF + L-tyrosine → H+ + N-formyl-L-tyrosine + THF in the cytoplasm. L-tyrosine N-formyltransferase, encoded by YDR403W [Seq_120]. PMID 8706696.
- ethyl acetate [cytoplasm] → ethyl acetate [extracellular]. acetic ester transport, no gene assigned. PMID 10653746.
- adenine [extracellular] + H+ [extracellular] → adenine [cytoplasm] + H+ [cytoplasm]. adenine transport, encoded by YER056C [Seq_2544] or YGL186C [Seq_1825].
- adenine [cytoplasm] ⇌ adenine [mitochondrion]. adenine transport, no gene assigned.
- ADP [cytoplasm] + ATP [mitochondrion] ⇌ ADP [mitochondrion] + ATP [cytoplasm]. ADP/ATP transporter, encoded by YBL030C [Seq_608]. PMID 22672422, 7003152, 14998997.
- ADP [peroxisome] + ATP [cytoplasm] + H+ [peroxisome] → ADP [cytoplasm] + ATP [peroxisome] + H+ [cytoplasm]. ADP/ATP transporter, encoded by YPR128C [Seq_1998].
- allantoate [extracellular] → allantoate [cytoplasm]. allantoate uniport, encoded by YJR152W [Seq_1784] or YJR152W [Seq_5359].
- allantoin [extracellular] → allantoin [cytoplasm]. allantoin uniport, encoded by YBL042C [Seq_1897] or YBL042C [Seq_2089].
- ammonium [extracellular] ⇌ ammonium [cytoplasm]. ammonia transport, encoded by YGR121C [Seq_91] or YNL142W [Seq_1594]. PMID 12966084.
- AMP [peroxisome] + ATP [cytoplasm] + H+ [peroxisome] → AMP [cytoplasm] + ATP [peroxisome] + H+ [cytoplasm]. AMP/ATP transporter, encoded by YPR128C [Seq_1998].
- biotin [extracellular] + H+ [extracellular] → biotin [cytoplasm] + H+ [cytoplasm]. biotin uptake, encoded by YGR065C [Seq_2457] or YGR065C [Seq_4649].
- CoA [cytoplasm] → CoA [mitochondrion]. coenzyme A transport, encoded by YHR002W [Seq_3255]. PMID 11158296.
- CMP [mitochondrion] + CTP [cytoplasm] + H+ [cytoplasm] → CMP [cytoplasm] + CTP [mitochondrion] + H+ [mitochondrion]. CTP transport, encoded by YBR192W [Seq_1339]. PMID 16844075.
- CTP [mitochondrion] ⇌ CTP [mitochondrial membrane]. CTP transport, mitochondrion-mitochondrial membrane, encoded by YBR192W [Seq_1339].
- CTP + phosphatidate ⇌ diphosphate + H+ + CDP-diacylglycerol in the mitochondrion. CTP:phosphatidate cytidyltransferase (EC 2.7.7.41), encoded by YGR046W [Seq_1113]. NOTES: added after new annotation (PR #142)
- CMP [mitochondrion] + CTP [cytoplasm] + 2 H+ [cytoplasm] → CMP [cytoplasm] + CTP [mitochondrion] + 2 H+ [mitochondrion]. CTP/CMP antiport, encoded by YBR192W [Seq_1339]. PMID 16194150.
- cytosine [extracellular] + H+ [extracellular] → cytosine [cytoplasm] + H+ [cytoplasm]. cytosine transport, encoded by YER056C [Seq_2544] or YGL186C [Seq_1825].
- (R)-lactate [extracellular] + H+ [extracellular] ⇌ (R)-lactate [cytoplasm] + H+ [cytoplasm]. D-lactate transport, encoded by YKL217W [Seq_2449] or YKL217W [Seq_325].
- (R)-lactate [cytoplasm] + H+ [cytoplasm] → (R)-lactate [mitochondrion] + H+ [mitochondrion]. D-lactate transport, no gene assigned. PMID 14871487.
- (R)-lactate + H+ ⇌ H2O + methylglyoxal in the cytoplasm. (R)-lactate hydro-lyase (EC 4.2.1.130), encoded by YPL280W [Seq_5258]. NOTES: added after new annotation (PR #142)
- episterol [extracellular] ⇌ episterol [cytoplasm]. episterol transport, encoded by YOR328W [Seq_1939] or YOR328W [Seq_2121] or YOR328W [Seq_2362] or YOR328W [Seq_2987]. PMID 12077145.
- episterol [cytoplasm] ⇌ episterol [endoplasmic reticulum membrane]. episterol transport, cytoplasm-ER membrane, no gene assigned.
- episterol [endoplasmic reticulum membrane] ⇌ episterol [lipid particle]. episterol transport, ER membrane-lipid particle, no gene assigned.
- ergosterol [extracellular] ⇌ ergosterol [cytoplasm]. ergosterol transport, encoded by YOR328W [Seq_1939] or YOR328W [Seq_2121] or YOR328W [Seq_2362] or YOR328W [Seq_2987]. PMID 12077145.
- ergosterol + UDP-D-glucose → ergosterol 3-beta-D-glucoside + H+ + UDP in the cytoplasm. UDP-glucose:ergosterol glucosyltransferase (EC 2.4.1.173), encoded by YLR189C [Seq_5281]. PMID 10224056.
- ergosterol [cell envelope] ⇌ ergosterol [cytoplasm]. ergosterol transport, encoded by YOR328W [Seq_1939] or YOR328W [Seq_2121] or YOR328W [Seq_2362] or YOR328W [Seq_2987]. PMID 17434796.
- ergosterol [endoplasmic reticulum] ⇌ ergosterol [cytoplasm]. ergosterol transport, no gene assigned.
- ergosterol [cytoplasm] ⇌ ergosterol [lipid particle]. ergosterol transport, no gene assigned.
- ergosterol [cytoplasm] ⇌ ergosterol [cell envelope]. ergosterol transport, encoded by YOR328W [Seq_1939] or YOR328W [Seq_2121] or YOR328W [Seq_2362] or YOR328W [Seq_2987].
- ergosterol [cytoplasm] ⇌ ergosterol [endoplasmic reticulum membrane]. ergosterol transport, cytoplasm-ER membrane, no gene assigned.
- ergosterol [endoplasmic reticulum] ⇌ ergosterol [endoplasmic reticulum membrane]. ergosterol transport, ER-ER membrane, no gene assigned.
- ethanolamine [extracellular] ⇌ ethanolamine [cytoplasm]. ethanolamine transport, encoded by YGL077C [Seq_4958] or YGL077C [Seq_5123]. PMID 15201274.
- FADH2 [mitochondrion] → FADH2 [cytoplasm]. fadH2 transport, encoded by YIL134W [Seq_457]. PMID 8631763.
- fecosterol [extracellular] ⇌ fecosterol [cytoplasm]. fecosterol transport, encoded by YOR328W [Seq_1939] or YOR328W [Seq_2121] or YOR328W [Seq_2362] or YOR328W [Seq_2987]. PMID 12077145.
- fecosterol [cell envelope] ⇌ fecosterol [cytoplasm]. fecosterol transport, encoded by YOR328W [Seq_1939] or YOR328W [Seq_2121] or YOR328W [Seq_2362] or YOR328W [Seq_2987]. PMID 17434796.
- fecosterol [cytoplasm] ⇌ fecosterol [endoplasmic reticulum membrane]. fecosterol transport, cytoplasm-ER membrane, no gene assigned.
- fecosterol [endoplasmic reticulum membrane] ⇌ fecosterol [lipid particle]. fecosterol transport, ER membrane-lipid particle, no gene assigned.
- folate [extracellular] ⇌ folate [cytoplasm]. folic acid transport, no gene assigned. PMID 15215118.
- glutathione [extracellular] → glutathione [cytoplasm]. glutathione transport, encoded by YJL212C [Seq_2349] or YJL212C [Seq_4597]. PMID 10788431.
- ATP [cytoplasm] + glutathione [cytoplasm] + H2O [cytoplasm] → ADP [cytoplasm] + glutathione [vacuole] + H+ [cytoplasm] + phosphate [cytoplasm]. reduced glutathione via ABC system, encoded by YLL048C [Seq_1236] or YLL048C [Seq_2231] or YLL048C [Seq_3160] or YLL048C [Seq_3372] or YLL048C [Seq_3625] or YLL048C [Seq_398] or YLL048C [Seq_5017] or YLL048C [Seq_5227] or YLL048C [Seq_580] or YLL048C [Seq_620]. PMID 9729482.